Organism: Streptococcus pneumoniae serotype 4 (strain ATCC BAA-334 / TIGR4)

Sub-pathway: chorismate from D-erythrose 4-phosphate and phosphoenolpyruvate
Step 2 of 7: 3-dehydroquinate synthase, gene aroB (SP_1375), UniProt Q97Q56, EC 4.2.3.4
  7-phospho-2-dehydro-3-deoxy-D-arabino-heptonate = 3-dehydroquinate + phosphate [RHEA:21968]
  Cofactors: NAD(+), Co(2+), Zn(2+)
  Location: Cytoplasm
  Function: Catalyzes the conversion of 3-deoxy-D-arabino-heptulosonate 7-phosphate (DAHP) to dehydroquinate (DHQ).
  Evidence for the pathway: by sequence model
Step 3 of 7: 3-dehydroquinate dehydratase, gene aroD (SP_1377), UniProt P63588, EC 4.2.1.10
  3-dehydroquinate = 3-dehydroshikimate + H2O [RHEA:21096]
  Evidence for the pathway: by sequence model
Step 4 of 7: Shikimate dehydrogenase (NADP(+)), gene aroE (SP_1376), UniProt P63595, EC 1.1.1.25
  shikimate + NADP(+) = 3-dehydroshikimate + NADPH + H(+) [RHEA:17737]
  Function: Involved in the biosynthesis of the chorismate, which leads to the biosynthesis of aromatic amino acids. Catalyzes the reversible NADPH linked reduction of 3-dehydroshikimate (DHSA) to yield shikimate (SA).
  Evidence for the pathway: by sequence model
Step 6 of 7: 3-phosphoshikimate 1-carboxyvinyltransferase, gene aroA (SP_1371), UniProt Q9S400, EC 2.5.1.19
  3-phosphoshikimate + phosphoenolpyruvate => 5-O-(1-carboxyvinyl)-3-phosphoshikimate + phosphate [RHEA:21256] PMID:10601870
  Regulation: Competitively inhibited by glyphosate. Activated by ammonium, rubidium or potassium ions.
  Location: Cytoplasm
  Evidence for the pathway: curator inference
Step 7 of 7: Chorismate synthase, gene aroC (SP_1374), UniProt P0A2Y6, EC 4.2.3.5
  5-O-(1-carboxyvinyl)-3-phosphoshikimate = chorismate + phosphate [RHEA:21020]
  Cofactors: FMNH2
  Function: Catalyzes the anti-1,4-elimination of the C-3 phosphate and the C-6 proR hydrogen from 5-enolpyruvylshikimate-3-phosphate (EPSP) to yield chorismate, which is the branch point compound that serves as the starting substrate for the three terminal pathways of aromatic amino acid biosynthesis. This reaction introduces a second double bond into the aromatic ring system.
  Evidence for the pathway: by sequence model

Pathway: chorismate biosynthesis (metabolic intermediate biosynthesis) in Streptococcus pneumoniae serotype 4 (strain ATCC BAA-334 / TIGR4).
